tRNA-5-taurinomethyluridine 2-sulfurtransferase
KEGG ortholog K21027
Symbol: TRMU, SLM3
EC: 2.8.1.14

## Diseases
* Infantile liver failure (H01367)

## Functional classification
* KEGG Orthology (KO) > Brite Hierarchies > Protein families: genetic information processing > Transfer RNA biogenesis
* Enzymes > 2. Transferases > 2.8  Transferring sulfur-containing groups > 2.8.1  Sulfurtransferases > 2.8.1.14  tRNA-5-taurinomethyluridine 2-sulfurtransferase
* Transfer RNA biogenesis > Eukaryotic type > tRNA modification factors > Thiolation factors

## Genes in model organisms
* Homo sapiens (human): TRMU
* Mus musculus (house mouse): Trmu
* Drosophila melanogaster (fruit fly): CG3021
* Caenorhabditis elegans (nematode): mttu-1
* Saccharomyces cerevisiae (budding yeast): SLM3
* Arabidopsis thaliana (thale cress): AT1G51310
* Rattus norvegicus (rat): Trmu
* Danio rerio (zebrafish): trmu
* Schizosaccharomyces pombe (fission yeast): slm3
* Oryza sativa japonica (Japanese rice): 4331793

## Cross-references
* COG: COG0482
* GO: 0061708

## References
* Umeda N et al. Mitochondria-specific RNA-modifying enzymes responsible for the biosynthesis of the wobble base in mitochondrial tRNAs. Implications for the molecular pathogenesis of human mitochondrial diseases. J Biol Chem 280:1613-24 (2005) doi:10.1074/jbc.M409306200
* Yan Q et al. Human TRMU encoding the mitochondrial 5-methylaminomethyl-2-thiouridylate-methyltransferase is a putative nuclear modifier gene for the phenotypic expression of the deafness-associated 12S rRNA mutations. Biochem Biophys Res Commun 342:1130-6 (2006) doi:10.1016/j.bbrc.2006.02.078
